Type: protein
Organism: Homo sapiens

Targets:
1. [this protein] up-regulates the activity of NSMCE1 by binding. PMID 20864041
2. [this protein] is a component of SMC5/6 (complex). PMID 27427983

Regulator: NSMCE3
Identifier: Q96MG7
Protein name: Non-structural maintenance of chromosomes element 3 homolog